IL17B: innate immunity interactions
Curated in InnateDB. Organism: Homo sapiens.

- ENO2 interacts with IL17B (physical association). two hybrid, PMID 16169070
- IL17RB interacts with IL17B (physical association). anti tag coimmunoprecipitation, PMID 11058597; surface plasmon resonance, PMID 10749887; fluorescence-activated cell sorting, epithelial cell, embryonic kidney cell line, PMID 10749887; coimmunoprecipitation, PMID 10749887